Left side:
- 2-methylbutyronitrile [2-methylbutanenitrile]: CHEBI:61669; formula C5H9N, charge 0; SMILES CCC(C)C#N
- NADPH [NADPH(4−)]: CHEBI:57783; formula C21H26N7O17P3, charge -4; SMILES NC(=O)C1=CN([C@@H]2O[C@H](COP(=O)([O-])OP(=O)([O-])OC[C@H]3O[C@@H](n4cnc5c(N)ncnc54)[C@H](OP(=O)([O-])[O-])[C@@H]3O)[C@@H](O)[C@H]2O)C=CC1
- O2 [dioxygen]: CHEBI:15379; formula O2, charge 0; SMILES O=O
- H(+) [hydron]: CHEBI:15378; formula H, charge 1; SMILES [H+]
Right side:
- 2-hydroxy-2-methylbutanenitrile: CHEBI:60954; formula C5H9NO, charge 0; SMILES CCC(C)(O)C#N
- NADP(+) [NADP(3−)]: CHEBI:58349; formula C21H25N7O17P3, charge -3; SMILES NC(=O)c1ccc[n+]([C@@H]2O[C@H](COP(=O)([O-])OP(=O)([O-])OC[C@H]3O[C@@H](n4cnc5c(N)ncnc54)[C@H](OP(=O)([O-])[O-])[C@@H]3O)[C@@H](O)[C@H]2O)c1
- H2O [water]: CHEBI:15377; formula H2O, charge 0; SMILES O
Reaction SMILES (left to right): CCC(C)C#N.NC(=O)C1=CN([C@@H]2O[C@H](COP(=O)([O-])OP(=O)([O-])OC[C@H]3O[C@@H](N4C=NC5=C4N=CN=C5N)[C@H](OP(=O)([O-])[O-])[C@@H]3O)[C@@H](O)[C@H]2O)C=CC1.O=O.[H+]>>CCC(C)(O)C#N.NC(=O)C1=CC=C[N+]([C@@H]2O[C@H](COP(=O)([O-])OP(=O)([O-])OC[C@H]3O[C@@H](N4C=NC5=C4N=CN=C5N)[C@H](OP(=O)([O-])[O-])[C@@H]3O)[C@@H](O)[C@H]2O)=C1.[H]O[H]
Status: approved, chemically balanced.

Literature: PMID:21045121

These participants make up RHEA:28618: 2-methylbutyronitrile + NADPH + O2 + H(+) = 2-hydroxy-2-methylbutanenitrile + NADP(+) + H2O
